ATP14 (SGD:S000004286)
GO-CAM causal activity model. Organism: Saccharomyces cerevisiae S288C.

Annotated activities:
- ATP14 acts in proton motive force-driven ATP synthesis [mutant phenotype: PMID 8702761]
- ATP14 acts in mitochondrial proton-transporting ATP synthase complex assembly [mutant phenotype: PMID 18252710]
- ATP14 acts in cristae formation [mutant phenotype: PMID 18252710]
Other statements:
- ATP14 (contributes to ATP hydrolysis activity) [direct assay: PMID 18722382]
- ATP14 (contributes to proton-transporting ATP synthase activity, rotational mechanism) [direct assay: PMID 20691145]
- ATP14 (located in mitochondrion) [high throughput direct assay: PMID 16823961]
- ATP14 (part of proton-transporting ATP synthase complex) [mutant phenotype: PMID 8702761]